Terpenoid biosynthesis in Talaromyces verruculosus (Penicillium verruculosum)

Class: Secondary metabolite biosynthesis

Member: Preasperterpenoid A synthase PvPS, gene PvPS, UniProt A0A2Z6AQX6, EC 4.2.3.-, 2.5.1.29, 2.5.1.81
  isopentenyl diphosphate + (2E,6E)-farnesyl diphosphate => (2E,6E,10E)-geranylgeranyl diphosphate + diphosphate [RHEA:17653] PMID:28671289
  isopentenyl diphosphate + (2E,6E,10E)-geranylgeranyl diphosphate => (2E,6E,10E,14E)-geranylfarnesyl diphosphate + diphosphate [RHEA:25694] PMID:28671289
  (2E,6E,10E,14E)-geranylfarnesyl diphosphate => preasperterpenoid A + diphosphate [RHEA:66832] PMID:28671289, PMID:32378547
  Cofactors: Mg(2+)
  Evidence for the pathway: experimental (PMID:28671289)
Member: Dioxygenase cdmA, gene cdmA, UniProt A0A3G9H185, EC 1.14.11.-
  chrodrimanin C + 2-oxoglutarate + O2 => verruculide A + succinate + CO2 + H2O [RHEA:65300] PMID:30417647
  chrodrimanin H + 2-oxoglutarate + O2 => chrodrimanin E + succinate + CO2 + H2O [RHEA:65316] PMID:30417647
  Cofactors: Fe cation
  Evidence for the pathway: experimental (PMID:30417647)
Member: Acetyltransferase cdmC, gene cdmC, UniProt A0A3G9GUR6, EC 2.3.1.-
  chrodrimanin A + acetyl-CoA => chrodrimanin B + CoA [RHEA:65324] PMID:30417647
  Location: Membrane; Multi-pass membrane protein
  Function: Acetyltransferase; part of the gene cluster that mediates the biosynthesis of chrodrimanin B, a meroterpenoid that acts as a potent blocker of insect GABA-gated chloride channels (PubMed:30417647). The first step of the pathway is the biosynthesis of 6-hydroxymellein by the polyketide synthase cdmE (PubMed:30417647). The prenyltransferase cdmH acts as a 6-hydroxymellein 5-farnesyltransferase and produces the hydrophobic metabolite verruculide C (PubMed:30417647). The FAD-dependent monooxygenase cdmI further converts verruculide C into verruculide B (PubMed:30417647). The terpene cyclase cdmG then produced the pentacyclic molecule 3-hydroxypentacecilide A, the backbone structure of chrodrimanin B, via folding the farnesyl moiety of the substrate into the chair-boat conformation (PubMed:30417647). The short-chain dehydrogenase/reductase cdmF functions as the 3-OH dehydrogenase that oxidizes the C-3 hydroxyl group of 3-hydroxypentacecilide A and produces chrodrimanin C, the dehydrogenated product of 3-hydroxypentacecilide A (PubMed:30417647). The cytochrome P450 monooxygenase cdmJ then accepts both 3-hydroxypentacecilide A and chrodrimanin C and functions as a C-7-beta-hydroxylase to produce respectively chrodrimanin H and chrodrimanin F (PubMed:30417647). The dioxygenase cdmA accepts chrodrimanin H to afford chrodrimanin E, which is further transformed to chrodrimanin A by the dioxygenase cdmD (PubMed:30417647). CdmA can also accept chrodrimanin C as substrate to convert it into verruculide A, which is further converted into chrodrimanin T by cdmD (PubMed:30417647). The last step of the biosynthesis is proposed to be performed by the acetyltransferase cdmC which acetylates chrodrimanin A to yield chrodrimanin B (Probable). The pathway may also lead to the production of additional shunt products, including chrodrimanins T and U (PubMed:30417647).
  Evidence for the pathway: curator inference (PMID:30417647)
Member: Dioxygenase cdmD, gene cdmD, UniProt A0A3G9GR23, EC 1.14.11.-
  verruculide A + 2-oxoglutarate + O2 => chrodrimanin T + succinate + CO2 [RHEA:65304] PMID:30417647
  chrodrimanin E + 2-oxoglutarate + O2 => chrodrimanin A + succinate + CO2 [RHEA:65320] PMID:30417647
  Cofactors: Fe cation
  Function: Dioxygenase; part of the gene cluster that mediates the biosynthesis of chrodrimanin B, a meroterpenoid that acts as a potent blocker of insect GABA-gated chloride channels (PubMed:30417647). The first step of the pathway is the biosynthesis of 6-hydroxymellein by the polyketide synthase cdmE (PubMed:30417647). The prenyltransferase cdmH acts as a 6-hydroxymellein 5-farnesyltransferase and produces the hydrophobic metabolite verruculide C (PubMed:30417647). The FAD-dependent monooxygenase cdmI further converts verruculide C into verruculide B (PubMed:30417647). The terpene cyclase cdmG then produced the pentacyclic molecule 3-hydroxypentacecilide A, the backbone structure of chrodrimanin B, via folding the farnesyl moiety of the substrate into the chair-boat conformation (PubMed:30417647). The short-chain dehydrogenase/reductase cdmF functions as the 3-OH dehydrogenase that oxidizes the C-3 hydroxyl group of 3-hydroxypentacecilide A and produces chrodrimanin C, the dehydrogenated product of 3-hydroxypentacecilide A (PubMed:30417647). The cytochrome P450 monooxygenase cdmJ then accepts both 3-hydroxypentacecilide A and chrodrimanin C and functions as a C-7-beta-hydroxylase to produce respectively chrodrimanin H and chrodrimanin F (PubMed:30417647). The dioxygenase cdmA accepts chrodrimanin H to afford chrodrimanin E, which is further transformed to chrodrimanin A by the dioxygenase cdmD (PubMed:30417647). CdmA can also accept chrodrimanin C as substrate to convert it into verruculide A, which is further converted into chrodrimanin T by cdmD (PubMed:30417647). The last step of the biosynthesis is proposed to be performed by the acetyltransferase cdmC which acetylates chrodrimanin A to yield chrodrimanin B (Probable). The pathway may also lead to the production of additional shunt products, including chrodrimanins T and U (PubMed:30417647).
  Evidence for the pathway: experimental (PMID:30417647)
Member: 6-hydroxymellein synthase cdmE, gene cdmE, UniProt A0A3G9GQ29, EC 2.3.1.-
  5 malonyl-CoA + AH2 + 5 H(+) => 6-hydroxymellein + A + 5 CO2 + 5 CoA + H2O [RHEA:65248] PMID:30417647
  Function: Highly reducing polyketide synthase; part of the gene cluster that mediates the biosynthesis of chrodrimanin B, a meroterpenoid that acts as a potent blocker of insect GABA-gated chloride channels (PubMed:30417647). The first step of the pathway is the biosynthesis of 6-hydroxymellein by the polyketide synthase cdmE (PubMed:30417647). The prenyltransferase cdmH acts as a 6-hydroxymellein 5-farnesyltransferase and produces the hydrophobic metabolite verruculide C (PubMed:30417647). The FAD-dependent monooxygenase cdmI further converts verruculide C into verruculide B (PubMed:30417647). The terpene cyclase cdmG then produced the pentacyclic molecule 3-hydroxypentacecilide A, the backbone structure of chrodrimanin B, via folding the farnesyl moiety of the substrate into the chair-boat conformation (PubMed:30417647). The short-chain dehydrogenase/reductase cdmF functions as the 3-OH dehydrogenase that oxidizes the C-3 hydroxyl group of 3-hydroxypentacecilide A and produces chrodrimanin C, the dehydrogenated product of 3-hydroxypentacecilide A (PubMed:30417647). The cytochrome P450 monooxygenase cdmJ then accepts both 3-hydroxypentacecilide A and chrodrimanin C and functions as a C-7-beta-hydroxylase to produce respectively chrodrimanin H and chrodrimanin F (PubMed:30417647). The dioxygenase cdmA accepts chrodrimanin H to afford chrodrimanin E, which is further transformed to chrodrimanin A by the dioxygenase cdmD (PubMed:30417647). CdmA can also accept chrodrimanin C as substrate to convert it into verruculide A, which is further converted into chrodrimanin T by cdmD (PubMed:30417647). The last step of the biosynthesis is proposed to be performed by the acetyltransferase cdmC which acetylates chrodrimanin A to yield chrodrimanin B (Probable). The pathway may also lead to the production of additional shunt products, including chrodrimanins T and U (PubMed:30417647).
  Evidence for the pathway: experimental (PMID:30417647)
Member: Short-chain dehydrogenase/reductase cdmF, gene cdmF, UniProt A0A3G9HAL8, EC 1.1.1.-
  3-hydroxypentacecilide A + A => chrodrimanin C + AH2 [RHEA:65264] PMID:30417647
  chrodrimanin F + A => chrodrimanin H + AH2 [RHEA:65328] PMID:30417647
  Evidence for the pathway: experimental (PMID:30417647)
Member: Terpene cyclase cdmG, gene cdmG, UniProt A0A3G9H8P0, EC 4.2.3.-
  verruculide C epoxide => 3-hydroxypentacecilide A [RHEA:65260] PMID:30417647
  Location: Membrane; Multi-pass membrane protein
  Function: Terpene cyclase; part of the gene cluster that mediates the biosynthesis of chrodrimanin B, a meroterpenoid that acts as a potent blocker of insect GABA-gated chloride channels (PubMed:30417647). The first step of the pathway is the biosynthesis of 6-hydroxymellein by the polyketide synthase cdmE (PubMed:30417647). The prenyltransferase cdmH acts as a 6-hydroxymellein 5-farnesyltransferase and produces the hydrophobic metabolite verruculide C (PubMed:30417647). The FAD-dependent monooxygenase cdmI further converts verruculide C into verruculide B (PubMed:30417647). The terpene cyclase cdmG then produced the pentacyclic molecule 3-hydroxypentacecilide A, the backbone structure of chrodrimanin B, via folding the farnesyl moiety of the substrate into the chair-boat conformation (PubMed:30417647). The short-chain dehydrogenase/reductase cdmF functions as the 3-OH dehydrogenase that oxidizes the C-3 hydroxyl group of 3-hydroxypentacecilide A and produces chrodrimanin C, the dehydrogenated product of 3-hydroxypentacecilide A (PubMed:30417647). The cytochrome P450 monooxygenase cdmJ then accepts both 3-hydroxypentacecilide A and chrodrimanin C and functions as a C-7-beta-hydroxylase to produce respectively chrodrimanin H and chrodrimanin F (PubMed:30417647). The dioxygenase cdmA accepts chrodrimanin H to afford chrodrimanin E, which is further transformed to chrodrimanin A by the dioxygenase cdmD (PubMed:30417647). CdmA can also accept chrodrimanin C as substrate to convert it into verruculide A, which is further converted into chrodrimanin T by cdmD (PubMed:30417647). The last step of the biosynthesis is proposed to be performed by the acetyltransferase cdmC which acetylates chrodrimanin A to yield chrodrimanin B (Probable). The pathway may also lead to the production of additional shunt products, including chrodrimanins T and U (PubMed:30417647).
  Evidence for the pathway: experimental (PMID:30417647)
Member: 6-hydroxymellein 5-farnesyltransferase cdmH, gene cdmH, UniProt A0A3G9GNJ4, EC 2.5.1.-
  6-hydroxymellein + (2E,6E)-farnesyl diphosphate => verruculide C + diphosphate [RHEA:65252] PMID:30417647
  Cofactors: Mg(2+)
  Location: Membrane; Multi-pass membrane protein
  Evidence for the pathway: experimental (PMID:30417647)
Member: FAD-dependent monooxygenase cdmI, gene cdmI, UniProt A0A3G9GX61, EC 1.-.-.-
  verruculide C + AH2 + O2 => verruculide C epoxide + A + H2O [RHEA:65256] PMID:30417647
  Cofactors: FAD
  Location: Membrane; Single-pass membrane protein
  Evidence for the pathway: experimental (PMID:30417647)
Member: Cytochrome P450 monooxygenase cdmJ, gene cdmJ, UniProt A0A3G9GNK2, EC 1.-.-.-
  3-hydroxypentacecilide A + NADPH + O2 + H(+) => chrodrimanin F + NADP(+) + H2O [RHEA:65268] PMID:30417647
  chrodrimanin C + NADPH + O2 + H(+) => chrodrimanin H + NADP(+) + H2O [RHEA:65272] PMID:30417647
  verruculide A + NADPH + O2 + H(+) => chrodrimanin E + NADP(+) + H2O [RHEA:65332] PMID:30417647
  chrodrimanin T + NADPH + O2 + H(+) => chrodrimanin A + NADP(+) + H2O [RHEA:65336] PMID:30417647
  Cofactors: heme
  Location: Membrane; Single-pass membrane protein
  Evidence for the pathway: experimental (PMID:30417647)
